# TAK-715
Type: synthetic organic

Targets:
1. mitogen-activated protein kinase 11 [MAPK11] (inhibitor, inhibition; pIC50 6.7; human; PMID 16162000)
2. mitogen-activated protein kinase 14 [MAPK14] (inhibitor, inhibition, selective; pIC50 8.1; human; PMID 16162000)